Compound: Sphingoid base 1-phosphate
KEGG compound C23161

Properties:
Formula: C3H9NO5PR

Comment:
Generic compound in reaction hierarchy
R = long-chain fatty acyl

Cross-references:
PubChem: 528799011
